Organism: Homo sapiens
Source: DisGeNet, disease

Members (7):
ADAR, IFIH1, OCLN, RNASEH2B, SAMHD1, TREX1, USP18

Category: Pseudo-TORCH syndrome